Fatty acid elongation in an unnamed organism
Subsystem of Thomas2014 - The effect of aspirin resistance on platelet metabolism (constraint-based modelling) (BioModels MODEL1401290000), a genome-scale metabolic model of an unnamed organism. It holds 7 reactions and 1 gene.

- Acetyl-CoA cytosol + 9 H+ cytosol + 3 Malonyl-CoA cytosol + 6 Nicotinamide adenine dinucleotide phosphate - reduced cytosol → 3 Coenzyme A cytosol + 6 Nicotinamide adenine dinucleotide phosphate cytosol + 3 CO2 cytosol + 3 H2O cytosol + Octanoyl-CoA (n-C8:0CoA) cytosol in the cytosol. fatty acyl-CoA synthase (n-C8:0CoA), lumped reaction (EC 2.3.1.86), encoded by 2194.
- 3 H+ cytosol + Malonyl-CoA cytosol + 2 Nicotinamide adenine dinucleotide phosphate - reduced cytosol + Octanoyl-CoA (n-C8:0CoA) cytosol → Coenzyme A cytosol + 2 Nicotinamide adenine dinucleotide phosphate cytosol + Decanoyl-CoA (n-C10:0CoA) cytosol + CO2 cytosol + H2O cytosol in the cytosol. fatty acyl-CoA synthase (n-C10:0CoA) (EC 2.3.1.86), encoded by 2194.
- 3 H+ cytosol + Malonyl-CoA cytosol + Decanoyl-CoA (n-C10:0CoA) cytosol + 2 Nicotinamide adenine dinucleotide phosphate - reduced cytosol → Coenzyme A cytosol + Dodecanoyl-CoA (n-C12:0CoA) cytosol + 2 Nicotinamide adenine dinucleotide phosphate cytosol + CO2 cytosol + H2O cytosol in the cytosol. fatty-acyl-CoA synthase (n-C12:0CoA) (EC 2.3.1.86), encoded by 2194.
- Dodecanoyl-CoA (n-C12:0CoA) cytosol + 3 H+ cytosol + Malonyl-CoA cytosol + 2 Nicotinamide adenine dinucleotide phosphate - reduced cytosol → Coenzyme A cytosol + Tetradecanoyl-CoA (n-C14:0CoA) cytosol + 2 Nicotinamide adenine dinucleotide phosphate cytosol + H2O cytosol + CO2 cytosol in the cytosol. fatty-acyl-CoA synthase (n-C14:0CoA) (EC 2.3.1.86), encoded by 2194.
- Tetradecanoyl-CoA (n-C14:0CoA) cytosol + 3 H+ cytosol + Malonyl-CoA cytosol + 2 Nicotinamide adenine dinucleotide phosphate - reduced cytosol → Coenzyme A cytosol + Palmitoyl-CoA (n-C16:0CoA) cytosol + 2 Nicotinamide adenine dinucleotide phosphate cytosol + CO2 cytosol + H2O cytosol in the cytosol. fatty-acyl-CoA synthase (n-C16:0CoA) (EC 2.3.1.86), encoded by 2194.
- Palmitoyl-CoA (n-C16:0CoA) cytosol + 3 H+ cytosol + 2 Nicotinamide adenine dinucleotide phosphate - reduced cytosol + Malonyl-CoA cytosol → Coenzyme A cytosol + Stearoyl-CoA (n-C18:0CoA) cytosol + 2 Nicotinamide adenine dinucleotide phosphate cytosol + CO2 cytosol + H2O cytosol in the cytosol. fatty-acyl-CoA synthase (n-C18:0CoA) (EC 2.3.1.86), encoded by 2194.
- 20 H+ cytosol + 7 Malonyl-CoA cytosol + 14 Nicotinamide adenine dinucleotide phosphate - reduced cytosol + Acetyl-CoA cytosol → 8 Coenzyme A cytosol + Hexadecanoate (n-C16:0) cytosol + 14 Nicotinamide adenine dinucleotide phosphate cytosol + 7 CO2 cytosol + 6 H2O cytosol in the cytosol. b-ketoacyl synthetase (palmitate, n-C16:0) (EC 2.3.1.41, 2.3.1.85), encoded by 2194.